MNXR189087: reaction in the MetaNetX namespace

Reaction: Reduced acceptor + pyruvate = (R)-lactate + Acceptor
Not balanced or not checked.
Compounds:
- Reduced acceptor (MNXM1102420; sabiorkM:3063)
- pyruvate (MNXM23; chebi:15361), C3H3O3, charge -1, SMILES CC(=O)C(=O)[O-]
- (R)-lactate (MNXM1371362; chebi:16004), C3H5O3, charge -1, SMILES C[C@@H](O)C(=O)[O-]
- Acceptor (MNXM8975; keggC:C00028)
EC numbers: 1.1

The same reaction in each source database:
- SABIO-RK 791: D-Lactate + Acceptor = Pyruvate + Reduced acceptor
